L-lysine biosynthesis via DAP pathway in Thermotoga neapolitana (strain ATCC 49049 / DSM 4359 / NBRC 107923 / NS-E)

Class: Amino-acid biosynthesis

Sub-pathway: (S)-tetrahydrodipicolinate from L-aspartate
Step 3 of 4: 4-hydroxy-tetrahydrodipicolinate synthase, gene dapA (CTN_0972), UniProt B9K865, EC 4.3.3.7
  L-aspartate 4-semialdehyde + pyruvate = (2S,4S)-4-hydroxy-2,3,4,5-tetrahydrodipicolinate + H2O + H(+) [RHEA:34171]
  Location: Cytoplasm
  Function: Catalyzes the condensation of (S)-aspartate-beta-semialdehyde [(S)-ASA] and pyruvate to 4-hydroxy-tetrahydrodipicolinate (HTPA).
  Evidence for the pathway: by sequence model
Step 4 of 4: 4-hydroxy-tetrahydrodipicolinate reductase, gene dapB (CTN_0973), UniProt B9K866, EC 1.17.1.8
  (S)-2,3,4,5-tetrahydrodipicolinate + NAD(+) + H2O = (2S,4S)-4-hydroxy-2,3,4,5-tetrahydrodipicolinate + NADH + H(+) [RHEA:35323]
  (S)-2,3,4,5-tetrahydrodipicolinate + NADP(+) + H2O = (2S,4S)-4-hydroxy-2,3,4,5-tetrahydrodipicolinate + NADPH + H(+) [RHEA:35331]
  Location: Cytoplasm
  Function: Catalyzes the conversion of 4-hydroxy-tetrahydrodipicolinate (HTPA) to tetrahydrodipicolinate.
  Evidence for the pathway: by sequence model

Sub-pathway: LL-2,6-diaminopimelate from (S)-tetrahydrodipicolinate (acetylase route)
Step 1 of 3: 2,3,4,5-tetrahydropyridine-2,6-dicarboxylate N-acetyltransferase, gene dapH (CTN_0974), UniProt B9K867, EC 2.3.1.89
  (S)-2,3,4,5-tetrahydrodipicolinate + acetyl-CoA + H2O = L-2-acetamido-6-oxoheptanedioate + CoA [RHEA:13085]
  Evidence for the pathway: by sequence model
